A compound

Properties
Formula: C36H60O2
Exact mass: 524.4593
Mol weight: 524.86

Reactions
Palmitoyl-CoA + Retinol <=> CoA + this compound (R02367, EC 2.3.1.76)
this compound + H2O <=> Retinol + Hexadecanoic acid (R02368, EC 3.1.1.-)

Pathways
Retinol metabolism (map00830)
Metabolic pathways (map01100)

Classification
Lipids > PR  Prenol lipids > PR01 Isoprenoids > PR0109 Retinoids

Name of this compound: Retinyl palmitate
KEGG compound C02588
Also called: Vitamin A palmitate; all-trans-Retinyl palmitate; Retinol palmitate

Comment
Same as: D00164

Cross-references
CAS: 79-81-2
PubChem: 5580
ChEBI: 17616
LIPIDMAPS: LMPR01090013
NIKKAJI: J3.849K
